SF3B1 (Homo sapiens): relations recorded in Comparative Toxicogenomics Database
Gene-to-gene relations here were derived automatically, often by joining two papers through a shared chemical. They need not mean that one gene acts on the other.

SF3B1 has its expression controlled by NOG [PMID 27188386].
SF3B1 has its state changed by AQP7 [PMID 11972053, 32406909]; AQP9 [PMID 11972053, 19341753, 32406909]; AS3MT [PMID 28537708, 32406909]; CTSL [PMID 23968587, 32406909]; GSTO1 [PMID 16930657, 32406909]; PNP [PMID 12928150, 19248796, 32406909]; SLCO1B1 [PMID 16479312, 32406909].
SF3B1 is affected by 1-chloro-2,4-dinitrobenzene; Bisphenol B [PMID 34186270]; CGP 52608 [PMID 28238834]; FR900359 [PMID 37730182]; Selenium [PMID 19244175]; Vitamin E [PMID 19244175]; aflatoxin B1 [PMID 27153756]; aristolochic acid A [PMID 33212167]; arsenite(3-) [PMID 32406909]; benzo[a]pyrene [PMID 21632981, 30157460]; benzo[a]pyrene diol epoxide I [PMID 20018196]; bisphenol A [PMID 37567409]; caffeine [PMID 35688186]; coumarin [PMID 35688186]; cyclosporin A [PMID 21632981]; dicrotophos [PMID 28302478]; dorsomorphin [PMID 27188386]; formaldehyde [PMID 23649840]; hinokiflavone [PMID 28884683]; hydrogen peroxide [PMID 21179406]; hydroquinone O-beta-D-glucopyranoside [PMID 17103032]; ivermectin [PMID 32959892]; methylmercury chloride [PMID 26272509]; paracetamol [PMID 22230336, 33387578]; perfluorooctane-1-sulfonic acid [PMID 27153767, 37528559].
SF3B1 is affected by perfluorooctanoic acid [PMID 26879310]; quercitrin [PMID 25193878]; ribonucleotide; testosterone enanthate [PMID 17440010]; thimerosal [PMID 27188386]; trichostatin A [PMID 15901671, 26272509, 27188386]; ursodeoxycholic acid [PMID 18422935]; valproic acid [PMID 15901671, 23179753, 27188386].
SF3B1 is in a complex with G3BP1; RORA.